Organism: Yersinia pseudotuberculosis serotype O:1b (strain IP 31758)

Sub-pathway: acetyl-CoA from acetate
Step 1 of 2: Acetate kinase, gene ackA (YpsIP31758_1443), UniProt A7FGP4, EC 2.7.2.1
  acetate + ATP = acetyl phosphate + ADP [RHEA:11352]
  Cofactors: Mg(2+), Mn(2+)
  Location: Cytoplasm
  Evidence for the pathway: by sequence model

Pathway: acetyl-CoA biosynthesis (metabolic intermediate biosynthesis) in Yersinia pseudotuberculosis serotype O:1b (strain IP 31758).
